Pathway: L-arabinose degradation via L-ribulose
Organism: Staphylococcus aureus (strain COL)

Class: Carbohydrate degradation

Sub-pathway: D-xylulose 5-phosphate from L-arabinose (bacterial route)
Step 2 of 3: Ribulokinase, gene araB (SACOL0598), UniProt Q5HIC3, EC 2.7.1.16
  D-ribulose + ATP = D-ribulose 5-phosphate + ADP + H(+) [RHEA:17601]
  L-ribulose + ATP = L-ribulose 5-phosphate + ADP + H(+) [RHEA:22072]
  Evidence for the pathway: by sequence model
